Reaction: NADP+ + 1,2-Butanediol <-> Unknown + H+ + NADPH (SABIO-RK)
MetaNetX Reaction: MNXR130248

Pyrococcus furiosus: alcohol dehydrogenase (EC 1.1.1.1), adhA (O73949). Source: Genetic and biochemical characterization of a short-chain alcohol dehydrogenase from the hyperthermophilic archaeon Pyrococcus furiosus (PMID 11358525).
  - 1,2-Butanediol + NADP+ => NADPH + Unknown + H+